Organism: Homo sapiens
Source: CORUM
Purification: cosedimentation in solution; x-ray crystallography
Reference: PMID 9020971

Subunits (3):
- SNRPG (small nuclear ribonucleoprotein polypeptide G): Small nuclear ribonucleoprotein G
- SNRPE (small nuclear ribonucleoprotein polypeptide E): Small nuclear ribonucleoprotein E
- SNRPF (small nuclear ribonucleoprotein polypeptide F): Small nuclear ribonucleoprotein F

Complex: (E.F.G) complex
All four spliceosomal small nuclear ribonucleoproteins (snRNPs) U1, U2, U4/U6 and U5 contain a common structural element called the snRNP core. This core is assembled from the common snRNP proteins and the small nuclear RNA (snRNA). The RNA-free (E.F.G) complex contains the smallest U1 and U5 snRNP core proteins, i.e. E, F and G.
Functions: spliceosomal snRNP assembly; nucleus
